# The Organo-Arsenical Exporter (ArsP) Family (TC 2.A.119)

Transporter Classification Database family. Class 2: Electrochemical Potential-driven Transporters; subclass 2.A: Porters (uniporters, symporters, antiporters). Superfamily: Transporter-Opsin-G protein-coupled receptor (TOG) Superfamily.

In 2014, the first member of the Duf318 family was functionally characterized (Shen et al. 2014). Most are annotated as 'putative permease' or 'permease'. Many members have 8 putative TMSs with two 4 TMS halves separated by a hydrophilic loop of variable sizes. The two halves arose by an intragenic duplication event. Members of the family appear to be restricted to prokaryotes, both bacteria and archaea. Some members are encoded by genes in operons concerned with arsenate/arsenite resistance (Castillo and Saier, 2010).

Campylobacter jejuni, a major foodborne pathogen causing gastroenteritis in humans, is prevalent in poultry and is resistant to the organic arsenic compound, roxarsone (4-hydroxy-3-nitrobenzenearsonic acid), which has been used as a feed additive in the poultry industry for growth promotion. Shen et al. (2014) showed that ArsP contributes to organic arsenic resistance in Campylobacter. Analysis of multiple C. jejuni isolates from various animal species revealed that the presence of an intact arsP gene is associated with elevated resistance to roxarsone. In addition, inactivation of arsP in C. jejuni resulted in a 4-fold reduction in the MICs of roxarsone and nitarsone compared to the wild-type strain. Furthermore, cloning of arsP into a C. jejuni strain lacking a functional arsP led to 8- and 64-fold increases in the MICs of roxarsone and nitarsone, respectively. Neither mutation nor overexpression of arsP affected the MICs of inorganic arsenic including arsenite and arsenate. Moreover, acquisition of the arsP gene in NCTC 11168 accumulated less roxarsone than the wild type strain lacking the arsP gene. These results indicated that ArsP functions as an efflux transporter for extrusion of organic arsenic and contributes to resistance to these compounds in C. jejuni (Shen et al. 2014).

The generalized reaction catalyzed by ArsP is:

Organic arsenic compounds (in) → Organic arsenic compounds (out)